# POMC (proopiomelanocortin)

Organism: Homo sapiens
Source: CollecTRI2
Regulator class: other regulator or complex
Content: signed links from curated resources and from text mining of abstracts (ExTRI2); counts in brackets are statements of an increase or a decrease

Activated targets (1):
- CDKN2A (cyclin dependent kinase inhibitor 2A): SIGNOR (2 up, 0 down); PMID 11830546
